Complex: APP-TOMM40 complex, mitochondrial
Species: Homo sapiens
Database: CORUM
Description: Mitochondrial accumulation of APP is associated with decreased cytochrome c oxidase activity and increased levels of H2O2 in mitochondria. Reduced mitochondrial cytochrome c oxidase activity and increased oxidative stress have been associated with the pathogenesis of AD. In Alzheimer disease brains, mitochondrially associated APP formed stable approximately 480 kDa complexes with the translocase of the outer mitochondrial membrane 40 (TOM40) import channel and a super complex of approximately 620 kDa with both mitochondrial TOM40 and the translocase of the inner mitochondrial membrane 23 (TIM23) import channel TIM23 in an "N(in mitochondria)-C(out cytoplasm)" orientation (PMID: 16943564).
Synonyms: APP-TOM40 complex
Functions: amyloid-beta binding; mitochondrion; mitochondrial outer membrane; protein targeting; intracellular protein transport; protein transport
Disease: APP is involved in Alzheimer's disease.
Drugs: Aducanumab reduced brain amyloid-beta plaques in a time- and dose-dependent manner and a slowed decline in cognition in the high-dose treated group. It has been the first drug targeting the AD pathologic hallmark and has effectively reduced the clinical progression of the disease, however, was only effective in the mild or early stages of AD (PMID: 36775284). Lecanemab (Leqembi) did not slow cognitive decline in APOE4 carriers; rather, it enhanced the decline in study participants with 2 APOE4 genes (PMID: 37676096).
Cell line: brain
Purification: coimmunoprecipitation; electron microscopy
Reference: PMID 16943564

Subunits (2):
- APP (amyloid beta precursor protein): Amyloid-beta precursor protein
- TOMM40 (translocase of outer mitochondrial membrane 40): Mitochondrial import receptor subunit TOM40 homolog
